RHEA:25719: N,N-dihydroxy-L-trihomomethionine + H(+) = (E)-6-(methylsulfanyl)hexanal oxime + CO2 + H2O

Participants:
- N,N-dihydroxy-L-trihomomethionine [N,N-dihydroxy-L-trihomomethioninate]: CHEBI:134667; formula C8H16NO4S, charge -1; SMILES CSCCCCC[C@@H](C(=O)[O-])N(O)O
- H(+) [hydron]: CHEBI:15378; formula H, charge 1; SMILES [H+]
- (E)-6-(methylsulfanyl)hexanal oxime: CHEBI:134681; formula C7H15NOS, charge 0; SMILES CSCCCCC/C=N/O
- CO2 [carbon dioxide]: CHEBI:16526; formula CO2, charge 0; SMILES O=C=O
- H2O [water]: CHEBI:15377; formula H2O, charge 0; SMILES O
Reaction SMILES (left to right): CSCCCCC[C@@H](C(=O)[O-])N(O)O.[H+]>>CSCCCCC/C=N/O.O=C=O.[H]O[H]
Status: approved, chemically balanced.
Cross-references: MetaCyc RXN-13023
Comment: RHEA:25719 part of RHEA:32723
Specific form of: an L-N,N-dihydroxypolyhomomethionine + H(+) = an (E)-omega-(methylsulfanyl)-alkanal oxime + CO2 + H2O (RHEA:51980)

Literature: PMID:12609033, PMID:11133994
